Data on one enzyme class from the literature (BRENDA) (part 3 of 26)
Reaction: [a protein]-tyrosine phosphate + H2O = [a protein]-tyrosine + phosphate
Substrates and products in Homo sapiens: 4-nitrophenyl phosphate + H2O -> 4-nitrophenol + phosphate [Boivin 1986, Tonks 1988a, Waheed 1988, Zhao 1994, Cui 1996, Sorio 1995, Dechert 1984, Hoppe 1994, Harder 1994, Sugimoto 1993, Romsicki 2003a, Qi 2002, Welte 2005, Puius 1997, McCain 2004, Montalibet 2006, Critton 2008, Zhang 2008a, Kiyan 2008, Allsup 2008, Choi 2009, Kwon 2008, Hellmuth 2008, Zhang 2008c, Seo 2009b]; 4-nitrophenyl phosphate + H2O -> 4-nitrophenol + phosphate [Forghieri 2009, Maccari 2009, Fukuda 2010, Brandao 2010, Na 2009, Dao 2009, Liu 2011, Meng 2013, He 2012, Wang 2014, Zhi 2014, Uddin 2014, Bakke 2015, Bishop 2016, Srinivasan 2016, Hjortness 2018, Zhang 2018, Korntner 2018, Ge 2016, Abdjul 2018, Li 2018, Hon 2017, Jiang 2015, Chen 2015]; bovine serum albumin + H2O -> ? + phosphate [Boivin 1986, Roome 1988]; membrane protein 3 + H2O -> ? + phosphate [Boivin 1986, Waheed 1988]; epidermal growth factor + H2O -> ? + phosphate [Roome 1988, Brautigan 1981]; insulin-like growth factor-1 + H2O -> ? + phosphate [Roome 1988]; phosphotyrosine serum albumin + H2O -> ? + phosphate [Roome 1988]; phosphotyrosyl bovine serum albumin + H2O -> tyrosyl-bovine serum albumin + phosphate [Roome 1988]; bovine serum albumin + H2O -> ? + phosphate (reduced, carboxamide methylated and succinylated) [Tonks 1988a, Tonks 1990]; lysozyme + H2O -> ? + phosphate (reduced, carboxymethylated and maleylated) [Tonks 1988a, Tonks 1988b, Zhao 1994, Sorio 1995, Sugimoto 1993, Daum 1991, Tonks 1990]; myelin basic protein + H2O -> ? + phosphate [Tonks 1988a, Zhao 1994, Sorio 1995, Daum 1991, Tonks 1990]; angiotensin I + H2O -> ? + phosphate [Waheed 1988]; no hydrolysis of serine phosphate, threonine phosphate, nicotinamide adenine dinucleotide phosphate [Waheed 1988]; phosphotyrosine + H2O -> tyrosine + phosphate [Waheed 1988, Qi 2002, Jeong 2006a, Sohn 2007a, Varmeh-Ziaie 2007, Kim 2007, Bhattacharya 2008, Hendriks 2008]; tyrosin kinase + H2O -> ? + phosphate [Waheed 1988]; poly(Glu,Tyr) + H2O -> ? + phosphate [Clari 1986]; ENDpYINASL + H2O -> ENDYINASL + phosphate [Zhao 1994]; human A431 membrane protein + H2O -> ? + phosphate [Brautigan 1981]; phosphotyrosyl-casein + H2O -> ? + phosphate [Cui 1996]; platelet-derived growth factor receptor + H2O -> ? + phosphate [Dechert 1984]; GESDGGpYMDMSKD + H2O -> GESDGGYMDMSKD + phosphate (this peptide corresponds to the sequence containing Tyr740 of the human platelet-derived growth factor receptor) [Harder 1994]; TGFLTELpYVATRWY + H2O -> TGFLTELYVATRWY + phosphate (this peptide corresponds to the sequence containing Tyr204 of the human extracellular signal-regulated kinase) [Harder 1994]
Substrates and products in Homo sapiens: TSTEPQpYQPGENL + H2O -> TSTEPQYQPGENL + phosphate (this sequence contains the C-terminal phosphorylation site of c-src with phosphorylated Tyr527) [Harder 1994]; epidermal growth factor receptor + H2O -> ? + phosphate (with phosphotyrosine Tyr992) [Sugimoto 1993]; platelet-derived growth factor receptor + H2O -> ? + phosphate (with phosphotyrosine Tyr1021 or Tyr1009) [Sugimoto 1993]; myosin P-light chain + H2O -> ? + phosphate [Tonks 1990]; fluorescein diphosphate + H2O -> fluorescein phosphate + phosphate [Romsicki 2003a]; acetyl-DADEpYL-NH2 + H2O -> acetyl-DADEYL-NH2 + phosphate [Pedersen 2004]; DADEpYLIPQQG + H2O -> DADEYLIPQQG + phosphate [Xie 2002, Zhang 2008a]; p-nitrophenyl phosphate + H2O -> p-nitrophenol + phosphate [Xie 2002, Romsicki 2003b, Sohn 2007b, Kochinyan 2007, Seiner 2007, Nascimento 2006, Picha 2007, Chen 2007, Yu 2007]; acetyl-DADEpY-NH2 + H2O -> acetyl-DADEY-NH2 + phosphate [Peters 2000]; kinetic constants for several peptide substrates [Peters 2000]; study on substrate specificity, screen of peptide substrate library [Vetter 2000]; study on substrate specificity [Yang 2000]; 6,8-difluoro-4-methylumbelliferyl phosphate + H2O -> 6,8-difluoro-4-methylumbelliferone + phosphate [Welte 2005, Jeong 2006a, Eswaran 2006b, Jeong 2006b, Bellomo 2014]; insulin receptor phosphopeptide + H2O -> insulin receptor peptide + phosphate [Welte 2005]; bis-(p-phosphophenyl) methane + H2O -> ? (synthetic high-affinity low-molecular weight nonpeptide substrate) [Puius 1997]; phosphorylated epidermal growth factor receptor + H2O -> epidermal growth factor receptor + phosphate (product: preferential dephosphorylation at Y1068 and Y1173) [Xu 2005]; 3,6-fluorescein diphosphate + H2O -> ? + phosphate [Montalibet 2006]; difluoromethylumbelliferyl phosphate + H2O -> difluoromethylumbelliferone + phosphate [Montalibet 2006]; fluorescein diphosphate + H2O -> ? [Asante-Appiah 2006]; phosphothreonine + H2O -> threonine + phosphate [Jeong 2006a, Kim 2007]; p-nitrophenyl phosphate -> p-nitrophenol + phosphate [Eswaran 2006b]; 3-nitrobenzyl phosphate + H2O -> 3-nitrobenzyl alcohol + phosphate [Rudolph 2007]; Cdk2-pTpY + H2O -> Cdk2-TpY + phosphate (dephosphorylates Cdk/cyclins on pThr14 and/or pTyr15 residues) [Rudolph 2007]; Cdc25 phosphatases prefer a bisanionic over a monoanionic substrate [Rudolph 2007]; n-nitrophenyl phosphate + H2O -> n-nitrophenol + phosphate [Rudolph 2007]; phosphorylated Cdk2-pTpY/CycA protein + H2O -> Cdk2-pTpY/CycA protein + phosphate [Sohn 2007a]
Substrates and products in Homo sapiens: phosphorylated Ezrin + H2O -> Ezrin + phosphate [Forte 2008]; Cdk2-pTpY/CycA + H2O -> Cdk2-pTY/CycA + phosphate [Sohn 2007b]; carrier protein-Cdc2-phosphotyrosine + H2O -> carrier protein-Cdc2-tyrosine + phosphate [Kochinyan 2007]; carrier protein-Y3-phosphotyrosine + H2O -> carrier protein-Y3-tyrosine + phosphate [Kochinyan 2007]; carrier protein-Y5-phosphotyrosine + H2O -> carrier protein-Y5-tyrosine + phosphate [Kochinyan 2007]; no activity on phosphothreonine substrates [Kochinyan 2007]; phosphorylated RET(C634R) oncoprotein + H2O -> RET(C634R) oncoprotein + phosphate (dephosphorylation at Tyr905 and Tyr1062) [Iervolino 2006]; phosphorylated RET-MEN2A oncoprotein + H2O -> RET-MEN2A oncoprotein + phosphate (dephosphorylation at Tyr905 and Tyr1062) [Iervolino 2006]; phosphorylated RET/PTC1 oncoprotein + H2O -> RET/PTC1 oncoprotein + phosphate (dephosphorylation at Tyr905 and Tyr1062) [Iervolino 2006]; GNGDpYMPMSPKS + H2O -> GNGDYMPMSPKS + phosphate [Picha 2007]; p38 + H2O -> ? [Jeong 2006b, Owens 2007]; phosphorylated JNK + H2O -> JNK + phosphate [Jeong 2006b]; phosphorylated extracellular signal regulated kinase + H2O -> extracellular signal regulated kinase + phosphate [Owens 2007]; phosphorylated Jun amino-terminal kinase + H2O -> Jun amino-terminal kinase + phosphate [Owens 2007]; phosphorylated Src protein + H2O -> Src protein + phosphate [Yu 2007]; YCRPESQEHPEADPGAAPpYLK + H2O -> YCRPESQEHPEADPGAAYLK + phosphate (YCRPESQEHPEADPGAApYLK is signal transducer and activator of transcription 3, is dephosphorylated at Y705) [Zhang 2007]; phosphorylated p38 mitogen-activated protein kinase + H2O -> p38 mitogen-activated protein kinase + phosphate [Korporaal 2009, Critton 2008]; LDEpYVATR + H2O -> LDEYVATR + phosphate [Critton 2008]; phosphorylated ERK1 + H2O -> ERK1 + phosphate [Critton 2008]; phosphorylated ERK2 + H2O -> ERK2 + phosphate (HePTP binds the phosphorylated tyrosine of the Erk2 peptide (pY185), Erk2 residue T183, which is phosphorylated in maximally activated Erk2, is not essential for substrate recognition and binding by HePTP) [Critton 2008]; phosphorylated insulin receptor + H2O -> insulin receptor + phosphate [Zhang 2008b, Bakke 2015]; EphA3-phosphotyrosine + H2O -> EphA3-tyrosine + phosphate [Wimmer-Kleikamp 2008]; phosphorylated platelet-derived growth factor receptor + H2O -> platelet-derived growth factor receptor + phosphate [Kiyan 2008]; phosphorylated STAT1 + H2O -> STAT1 + phosphate [Kiyan 2008]
Substrates and products in Homo sapiens: phosphorylated EphA2 receptor + H2O -> EphA2 receptor + phosphate [Tabernero 2008]; phosphorylated ZAP-70 + H2O -> ZAP-70 + phosphate [Tabernero 2008]; phosphorylated JAK2 + H2O -> JAK2 + phosphate (SHP2 dephosphorylates the Tyr1007 site, preventing the formation of the JAK2-Socs1 complex) [Xu 2008]; phosphorylated STAT1 + H2O -> STAT1 + phosphate (purified GST-SHP2 dephosphorylates STAT1 at both tyrosine and serine residues when immunoprecipitated phosphorylated STAT1 or phosphor-peptides corresponding to the sequence surrounding Tyr701 or Ser727 of STAT1 are used as the substrates, SHP2 negatively regulates the interferon-induced JAK/STAT pathway by dephosphorylating STAT1) [Xu 2008]; phosphorylated STAT3 + H2O -> STAT3 + phosphate (SHP2 negatively regulates the activity of STAT3) [Xu 2008]; phosphorylated STAT5 + H2O -> STAT5 + phosphate (purified SHP2 protein directly dephosphorylates STAT5 or tyrosine-phosphorylated peptides derived from STAT5) [Xu 2008]; DADEpYIPQQG + H2O -> DADEYIPQQG + phosphate (specific substrate for PTP1B) [Kakazu 2008]; phosphorylated c-MET + H2O -> c-MET + phosphate (PTP1B and SHP-2 are bound to the c-Met receptor to control its activity, PTP1B acts as a negative regulator, increased binding and phosphorylation of SHP-2 coincide with maximal stimulation of c-Met, therefore acting as a positive regulator) [Kakazu 2008]; phosphorylated protein p85 -> protein p85 + phosphate [Kakazu 2008]; RRLIEDAEpYAARG + H2O -> RRLIEDAEYAARG + phosphate [Kakazu 2008]; phosphorylated actin + H2O -> actin + phosphate [Carlucci 2008]; phosphorylated focal adhesion kinase + H2O -> focal adhesion kinase + phosphate (dephosphorylation occurs at Tyr-397, PTPD1 activity is required for focal adhesion kinase autophosphorylation and adhesion plaque stability) [Carlucci 2008]; phosphorylated Src tyrosine kinase + H2O -> Src tyrosine kinase + phosphate (PTPD1 associates with and activates Src tyrosine kinase) [Carlucci 2008]; phosphorylated adenomatous Polyposis coli-protein + H2O -> adenomatous Polyposis coli-protein + phosphate [Welters 2008]; 6,8-difluoro-4-methylumbelliferyl phosphate + H2O -> 6,8-difluoro-4-methylumbelliferol + phosphate [Lawrence 2008, Hon 2017]; phosphorylated c-MET + H2O -> c-MET + phosphate [Lawrence 2008]; phosphorylated ErbB1 + H2O -> ErbB1 + phosphate [Lawrence 2008]; phosphorylated ErbB2 + H2O -> ErbB2 + phosphate [Lawrence 2008]; phosphorylated phospholipase Cgamma + H2O -> phospholipase Cgamma + phosphate (dephosphorylation occurs at Tyr-783) [Thuong 2008]

Enzyme: EC 3.1.3.48: protein-tyrosine-phosphatase.

References:
[Boivin 1986] Boivin, P.; Galand, C. The human red cell acid phosphatase is a phosphotyrosine protein phosphatase which dephosphorylates the membrane protein band 3 (1986), Biochem. Biophys. Res. Commun., 134, 557-564.
[Roome 1988] Roome, J.; O'Hare, T.; Pilch, P.F.; Brautigan, D.L. Protein phosphotyrosine phosphatase purified from the particulate fraction of human placenta dephosphorylates insulin and growth-factor receptors (1988), Biochem. J., 256, 493-500.
[Tonks 1988a] Tonks, N.K.; Diltz, C.D.; Fischer, E.H. Characterization of the major protein-tyrosine-phosphatases of human placenta (1988), J. Biol. Chem., 263, 6731-6737.
[Tonks 1988b] Tonks, N.K.; Diltz, C.D.; Fischer, E.H. Purification of the major protein-tyrosine-phosphatases of human placenta (1988), J. Biol. Chem., 263, 6722-6730.
[Waheed 1988] Waheed, A.; Laidler, P.M.; Wo, Y.Y.P.; Van Etten, R.L. Purification and physicochemical characterization of a human placental acid phosphatase possessing phosphotyrosyl protein phosphatase activity (1988), Biochemistry, 27, 4265-4273.
[Clari 1986] Clari, G.; Brunati, A.M.; Moret, V. Partial purification and characterization of phosphotyrosyl-protein phosphatase(s) from human erythrocyte cytosol (1986), Biochem. Biophys. Res. Commun., 137, 566-572.
[Zhao 1994] Zhao, Z.; Laroque, R.; Ho, W.T.; Fischer, E.H.; Shen, S.H. Purification and characterization of PTP2C, a widely distributed protein tyrosine phosphatase containing two SH2 domains (1994), J. Biol. Chem., 269, 8780-8785.
[Brautigan 1981] Brautigan, D.L.; Bornstein, P.; Gallis, B. Phosphotyrosyl-protein phosphatase. Specific inhibition by Zn (1981), J. Biol. Chem., 256, 6519-6522.
[Cui 1996] Cui, L.; Yu, W.P.; DeAizpurua, H.J.; Schmidli, R.S.; Pallen, C.J. Cloning and characterization of islet cell antigen-related protein-tyrosine phosphatase (PTP), a novel receptor-like PTP and autoantigen in insulin-dependent diabetis (1996), J. Biol. Chem., 271, 24817-24823.
[Sorio 1995] Sorio, C.; Mendrola, J.; Lou, Z.; LaForgia, S.; Croce, C.M.; Huebner, K. Characterization of the receptor protein tyrosine phosphatase gene product PTPgamma: binding and activation by triphosphorylated nucleotides (1995), Cancer Res., 55, 4855-4864.
[Dechert 1984] Dechert, U.; Adam, M.; Harder, K.W.; Clark-Lewis, I.; Jirik, F. Characterization of protein tyrosine phosphatase SH-PTP2. Study of phosphopeptide substrates and possible regulatory role of SH2 domains (1984), J. Biol. Chem., 269, 5602-5611.
[Hoppe 1994] Hoppe, E.; Berne, P.F.; Stock, D.; Rasmussen, J.S.; Moller, N.P.H. Expression, purification and crystallization of human phosphotyrosine phosphatase 1B (1994), Eur. J. Biochem., 223, 1069-1077.
[Harder 1994] Harder, K.W.; Owen, P.; Wong, L.K.H.; Aebersold, R.; Clark-Lewis, I.; Jirik, F.R. Characterization and kinetic analysis of the intracellular domain of human protein tyrosine phosphatase beta (HPTPbeta) using synthetic phosphopeptides (1994), Biochem. J., 298, 395-401.
[Sugimoto 1993] Sugimoto, S.; Lechleider, R.J.; Shoelson, S.E.; Neel, B.G.; Walsh, C.T. Expression, purification, and characterization of SH2-containing protein tyrosine phosphatase, SH-PTP2 (1993), J. Biol. Chem., 268, 227711-22776.
[Daum 1991] Daum, G.; Zander, N.F.; Morse, B.; Hurwitz, D.; Schlessinger, J.; Fischer, E.H. Characterization of a human recombinant receptor-like protein tyrosine phosphatase (1991), J. Biol. Chem., 266, 12211-12215.
[Tonks 1990] Tonks, N.K.; Diltz, C.D.; Fischer, E.H. CD45, an integral membrane protein tyrosine phosphatase. Characterization of enzyme activity (1990), J. Biol. Chem., 256, 10674-10680.
[Romsicki 2003a] Romsicki, Y.; Kennedy, B.P.; Asante-Appiah, E. Purification and characterization of T cell protein tyrosine phosphatase reveals significant functional homology to protein tyrosine phosphatase-1B (2003), Arch. Biochem. Biophys., 414, 40-50.
[Pedersen 2004] Pedersen, A.K.; Guo, X.L.; Moller, K.B.; Peters, G.H.; Andersen, H.S.; Kastrup, J.S.; Mortensen, S.B.; Iversen, L.F.; Zhang, Z.Y.; Moller, N.P.H. Residue 182 influences the second step of protein-tyrosine phosphatase-mediated catalysis (2004), Biochem. J., 378, 421-433.
[Xie 2002] Xie, L.; Zhang, Y.L.; Zhang, Z.Y. Design and characterization of an improved protein tyrosine phosphatase substrate-trapping mutant (2002), Biochemistry, 41, 4032-4039.
[Peters 2000] Peters, G.H.; Iversen, L.F.; Branner, S.; Andersen, H.S.; Mortensen, S.B.; Olsen, O.H.; Moller, K.B.; Moller, N.P.H. Residue 259 is a key determinant of substrate specificity of protein-tyrosine phosphatases 1B and alpha (2000), J. Biol. Chem., 275, 18201-18209.
[Vetter 2000] Vetter, S.W.; Keng, Y.F.; Lawrence, D.S.; Zhang, Z.Y. Assessment of protein-tyrosine phosphatase 1B substrate specificity using "inverse alanine scanning" (2000), J. Biol. Chem., 275, 2265-2268.
[Yang 2000] Yang, J.; Cheng, Z.; Niu, T.; Liang, X.; Zhao, Z.J.; Zhou, G.W. Structural basis for substrate specificity of protein-tyrosine phosphatase SHP-1 (2000), J. Biol. Chem., 275, 4066-4071.
[Romsicki 2003b] Romsicki, Y.; Scapin, G.; Beaulieu-Audy, V.; Patel, S.; Becker, J.W.; Kennedy, B.P.; Asante-Appiah, E. Functional characterization and crystal structure of the C215D mutant of protein-tyrosine phosphatase-1B (2003), J. Biol. Chem., 278, 29009-29015.
[Qi 2002] Qi, Y.; Zhao, R.; Cao, H.; Sui, X.; Krantz, S.B.; Zhao, Z.J. Purification and characterization of protein tyrosine phosphatase PTP-MEG2 (2002), J. Cell. Biochem., 86, 79-89.
[Welte 2005] Welte, S.; Baringhaus, K.H.; Schmider, W.; Mueller, G.; Petry, S.; Tennagels, N. 6,8-Difluoro-4-methylumbiliferyl phosphate: a fluorogenic substrate for protein tyrosine phosphatases (2005), Anal. Biochem., 338, 32-38.
[Puius 1997] Puius, Y.A.; Zhao, Y.; Sullivan, M.; Lawrence, D.S.; Almo, S.C.; Zhang, Z.Y. Identification of a second aryl phosphate-binding site in protein-tyrosine phosphatase 1B: a paradigm for inhibitor design (1997), Proc. Natl. Acad. Sci. USA, 94, 13420-13425.
[McCain 2004] McCain, D.F.; Wu, L.; Nickel, P.; Kassack, M.U.; Kreimeyer, A.; Gagliardi, A.; Collins, D.C.; Zhang, Z.Y. Suramin derivatives as inhibitors and activators of protein-tyrosine phosphatases (2004), J. Biol. Chem., 279, 14713-14725.
[Xu 2005] Xu, Y.; Tan, L.J.; Grachtchouk, V.; Voorhees, J.J.; Fisher, G.J. Receptor-type protein-tyrosine phosphatase-kappa regulates epidermal growth factor receptor function (2005), J. Biol. Chem., 280, 42694-42700.
[Montalibet 2006] Montalibet, J.; Skorey, K.; McKay, D.; Scapin, G.; Asante-Appiah, E.; Kennedy, B.P. Residues distant from the active site influence protein-tyrosine phosphatase 1B inhibitor binding (2006), J. Biol. Chem., 281, 5258-5266.
[Asante-Appiah 2006] Asante-Appiah, E.; Patel, S.; Desponts, C.; Taylor, J.M.; Lau, C.; Dufresne, C.; Therien, M.; Friesen, R.; Becker, J.W.; Leblanc, Y.; Kennedy, B.P.; Scapin, G. Conformation-assisted inhibition of protein-tyrosine phosphatase-1B elicits inhibitor selectivity over T-cell protein-tyrosine phosphatase (2006), J. Biol. Chem., 281, 8010-8015.
[Jeong 2006a] Jeong, D.G.; Cho, Y.H.; Yoon, T.S.; Kim, J.H.; Son, J.H.; Ryu, S.E.; Kim, S.J. Structure of human DSP18, a member of the dual-specificity protein tyrosine phosphatase family (2006), Acta Crystallogr. Sect. D, 62, 582-588.
[Eswaran 2006b] Eswaran, J.; von Kries, J.P.; Marsden, B.; Longman, E.; Debreczeni, J.E.; Ugochukwu, E.; Turnbull, A.; Lee, W.H.; Knapp, S.; Barr, A.J. Crystal structures and inhibitor identification for PTPN5, PTPRR and PTPN7: a family of human MAPK-specific protein tyrosine phosphatases (2006), Biochem. J., 395, 483-491.
[Rudolph 2007] Rudolph, J. Cdc25 phosphatases: structure, specificity, and mechanism (2007), Biochemistry, 46, 3595-3604.
[Sohn 2007a] Sohn, J.; Buhrman, G.; Rudolph, J. Kinetic and structural studies of specific protein-protein interactions in substrate catalysis by Cdc25B phosphatase (2007), Biochemistry, 46, 807-818.
[Forte 2008] Forte, E.; Orsatti, L.; Talamo, F.; Barbato, G.; De Francesco, R.; Tomei, L. Ezrin is a specific and direct target of protein tyrosine phosphatase PRL-3 (2008), Biochim. Biophys. Acta, 1783, 334-344.
[Sohn 2007b] Sohn, J.; Rudolph, J. Temperature dependence of binding and catalysis for the Cdc25B phosphatase (2007), Biophys. Chem., 125, 549-555.
[Kochinyan 2007] Kochinyan, S.; Sun, L.; Ghosh, I.; Barshevsky, T.; Xu, J.; Xu, M.Q. Use of intein-mediated phosphoprotein arrays to study substrate specificity of protein phosphatases (2007), Biotechniques, 42, 63-69.
[Iervolino 2006] Iervolino, A.; Iuliano, R.; Trapasso, F.; Viglietto, G.; Melillo, R.M.; Carlomagno, F.; Santoro, M.; Fusco, A. The receptor-type protein tyrosine phosphatase J antagonizes the biochemical and biological effects of RET-derived oncoproteins (2006), Cancer Res., 66, 6280-6287.
[Seiner 2007] Seiner, D.R.; LaButti, J.N.; Gates, K.S. Kinetics and mechanism of protein tyrosine phosphatase 1B inactivation by acrolein (2007), Chem. Res. Toxicol., 20, 1315-1320.
[Nascimento 2006] Nascimento, M.; Zhang, W.W.; Ghosh, A.; Houston, D.R.; Berghuis, A.M.; Olivier, M.; Matlashewski, G. Identification and characterization of a protein-tyrosine phosphatase in Leishmania: Involvement in virulence (2006), J. Biol. Chem., 281, 36257-36268.
[Varmeh-Ziaie 2007] Varmeh-Ziaie, S.; Manfredi, J.J. The dual specificity phosphatase Cdc25B, but not the closely related Cdc25C, is capable of inhibiting cellular proliferation in a manner dependent upon its catalytic activity (2007), J. Biol. Chem., 282, 24633-24641.
[Picha 2007] Picha, K.M.; Patel, S.S.; Mandiyan, S.; Koehn, J.; Wennogle, L.P. The role of the C-terminal domain of protein tyrosine phosphatase-1B in phosphatase activity and substrate binding (2007), J. Biol. Chem., 282, 2911-2917.
[Jeong 2006b] Jeong, D.G.; Yoon, T.S.; Kim, J.H.; Shim, M.Y.; Jung, S.K.; Son, J.H.; Ryu, S.E.; Kim, S.J. Crystal structure of the catalytic domain of human MAP kinase phosphatase 5: structural insight into constitutively active phosphatase (2006), J. Mol. Biol., 360, 946-955.
[Chen 2007] Chen, Y.; Xu, Y.; Bao, Q.; Xing, Y.; Li, Z.; Lin, Z.; Stock, J.B.; Jeffrey, P.D.; Shi, Y. Structural and biochemical insights into the regulation of protein phosphatase 2A by small t antigen of SV40 (2007), Nat. Struct. Mol. Biol., 14, 527-534.
[Owens 2007] Owens, D.M.; Keyse, S.M. Differential regulation of MAP kinase signalling by dual-specificity protein phosphatases (2007), Oncogene, 26, 3203-3213.
[Yu 2007] Yu, X.; Sun, J.P.; He, Y.; Guo, X.; Liu, S.; Zhou, B.; Hudmon, A.; Zhang, Z.Y. Structure, inhibitor, and regulatory mechanism of Lyp, a lymphoid-specific tyrosine phosphatase implicated in autoimmune diseases (2007), Proc. Natl. Acad. Sci. USA, 104, 19767-19772.
[Zhang 2007] Zhang, X.; Guo, A.; Yu, J.; Possemato, A.; Chen, Y.; Zheng, W.; Polakiewicz, R.D.; Kinzler, K.W.; Vogelstein, B.; Velculescu, V.E.; Wang, Z.J. Identification of STAT3 as a substrate of receptor protein tyrosine phosphatase T (2007), Proc. Natl. Acad. Sci. USA, 104, 4060-4064.
[Kim 2007] Kim, S.J.; Jeong, D.G.; Yoon, T.S.; Son, J.H.; Cho, S.K.; Ryu, S.E.; Kim, J.H. Crystal structure of human TMDP, a testis-specific dual specificity protein phosphatase: implications for substrate specificity (2007), Proteins, 66, 239-245.
[Korporaal 2009] Korporaal, S.J.; Koekman, C.A.; Verhoef, S.; van der Wal, D.E.; Bezemer, M.; Van Eck, M.; Akkerman, J.W. Downregulation of platelet responsiveness upon contact with LDL by the protein-tyrosine phosphatases SHP-1 and SHP-2 (2009), Arterioscler. Thromb. Vasc. Biol., 29, 372-379.
[Critton 2008] Critton, D.A.; Tortajada, A.; Stetson, G.; Peti, W.; Page, R. Structural basis of substrate recognition by hematopoietic tyrosine phosphatase (2008), Biochemistry, 47, 13336-13345.
[Zhang 2008a] Zhang, X.Y.; Chen, V.L.; Rosen, M.S.; Blair, E.R.; Lone, A.M.; Bishop, A.C. Allele-specific inhibition of divergent protein tyrosine phosphatases with a single small molecule (2008), Bioorg. Med. Chem., 16, 8090-8097.
[Zhang 2008b] Zhang, Y.N.; Zhang, W.; Hong, D.; Shi, L.; Shen, Q.; Li, J.Y.; Li, J.; Hu, L.H. Oleanolic acid and its derivatives: new inhibitor of protein tyrosine phosphatase 1B with cellular activities (2008), Bioorg. Med. Chem., 16, 8697-8705.
[Bhattacharya 2008] Bhattacharya, S.; Labutti, J.N.; Seiner, D.R.; Gates, K.S. Oxidative inactivation of protein tyrosine phosphatase 1B by organic hydroperoxides (2008), Bioorg. Med. Chem. Lett., 18, 5856-5859.
[Wimmer-Kleikamp 2008] Wimmer-Kleikamp, S.H.; Nievergall, E.; Gegenbauer, K.; Adikari, S.; Mansour, M.; Yeadon, T.; Boyd, A.W.; Patani, N.R.; Lackmann, M. Elevated protein tyrosine phosphatase activity provokes Eph/ephrin-facilitated adhesion of pre-B leukemia cells (2008), Blood, 112, 721-732.
[Kiyan 2008] Kiyan, J.; Haller, H.; Dumler, I. The tyrosine phosphatase SHP-2 controls urokinase-dependent signaling and functions in human vascular smooth muscle cells (2008), Exp. Cell Res., 315, 1029-1039.
[Hendriks 2008] Hendriks, W.J.; Elson, A.; Harroch, S.; Stoker, A.W. Protein tyrosine phosphatases: functional inferences from mouse models and human diseases (2008), FEBS J., 275, 816-830.
[Tabernero 2008] Tabernero, L.; Aricescu, A.R.; Jones, E.Y.; Szedlacsek, S.E. Protein tyrosine phosphatases: structure-function relationships (2008), FEBS J., 275, 867-882.
[Xu 2008] Xu, D.; Qu, C.K. Protein tyrosine phosphatases in the JAK/STAT pathway (2008), Front. Biosci., 13, 4925-4932.
[Kakazu 2008] Kakazu, A.; Sharma, G.; Bazan, H.E. Association of protein tyrosine phosphatases (PTPs)-1B with c-Met receptor and modulation of corneal epithelial wound healing (2008), Invest. Ophthalmol. Vis. Sci., 49, 2927-2935.
[Carlucci 2008] Carlucci, A.; Gedressi, C.; Lignitto, L.; Nezi, L.; Villa-Moruzzi, E.; Avvedimento, E.V.; Gottesman, M.; Garbi, C.; Feliciello, A. Protein-tyrosine phosphatase PTPD1 regulates focal adhesion kinase autophosphorylation and cell migration (2008), J. Biol. Chem., 283, 10919-10929.
[Welters 2008] Welters, H.J.; Oknianska, A.; Erdmann, K.S.; Ryffel, G.U.; Morgan, N.G. The protein tyrosine phosphatase-BL, modulates pancreatic beta-cell proliferation by interaction with the Wnt signalling pathway (2008), J. Endocrinol., 197, 543-552.
[Lawrence 2008] Lawrence, H.R.; Pireddu, R.; Chen, L.; Luo, Y.; Sung, S.S.; Szymanski, A.M.; Yip, M.L.; Guida, W.C.; Sebti, S.M.; Wu, J.; Lawrence, N.J. Inhibitors of Src homology-2 domain containing protein tyrosine phosphatase-2 (Shp2) based on oxindole scaffolds (2008), J. Med. Chem., 51, 4948-4956.
[Thuong 2008] Thuong, P.T.; Lee, C.H.; Dao, T.T.; Nguyen, P.H.; Kim, W.G.; Lee, S.J.; Oh, W.K. Triterpenoids from the leaves of Diospyros kaki (persimmon) and their inhibitory effects on protein tyrosine phosphatase 1B (2008), J. Nat. Prod., 71, 1775-1778.
[Allsup 2008] Allsup, D.; Harris, R.; Baker, P.; Cawley, J. Protein-tyrosine phosphatase activity maintains the viability of hairy cells and modulates their response to interferon-alpha (2008), Leuk. Lymphoma, 49, 2351-2358.
[Choi 2009] Choi, J.Y.; Na, M.; Hyun Hwang, I.; Ho Lee, S.; Young Bae, E.; Yeon Kim, B.; Seog Ahn, J. Isolation of betulinic acid, its methyl ester and guaiane sesquiterpenoids with protein tyrosine phosphatase 1B inhibitory activity from the roots of Saussurea lappa C.B.Clarke (2009), Molecules, 14, 266-272.
[Kwon 2008] Kwon, J.H.; Chang, M.J.; Seo, H.W.; Lee, J.H.; Min, B.S.; Na, M.; Kim, J.C.; Woo, M.H.; Choi, J.S.; Lee, H.K.; Bae, K. Triterpenoids and a sterol from the stem-bark of Styrax japonica and their protein tyrosine phosphatase 1B inhibitory activities (2008), Phytother. Res., 22, 1303-1306.
[Hellmuth 2008] Hellmuth, K.; Grosskopf, S.; Lum, C.T.; Wuertele, M.; Roeder, N.; von Kries, J.P.; Rosario, M.; Rademann, J.; Birchmeier, W. Specific inhibitors of the protein tyrosine phosphatase Shp2 identified by high-throughput docking (2008), Proc. Natl. Acad. Sci. USA, 105, 7275-7280.
[Zhang 2008c] Zhang, X.Y.; Bishop, A.C. Engineered inhibitor sensitivity in the WPD loop of a protein tyrosine phosphatase (2008), Biochemistry, 47, 4491-4500.
[Seo 2009b] Seo, C.; Sohn, J.H.; Oh, H.; Kim, B.Y.; Ahn, J.S. Isolation of the protein tyrosine phosphatase 1B inhibitory metabolite from the marine-derived fungus Cosmospora sp. SF-5060 (2009), Bioorg. Med. Chem. Lett., 19, 6095-6097.
[Forghieri 2009] Forghieri, M.; Laggner, C.; Paoli, P.; Langer, T.; Manao, G.; Camici, G.; Bondioli, L.; Prati, F.; Costantino, L. Synthesis, activity and molecular modeling of a new series of chromones as low molecular weight protein tyrosine phosphatase inhibitors (2009), Bioorg. Med. Chem., 17, 2658-2672.
[Maccari 2009] Maccari, R.; Ottana, R.; Ciurleo, R.; Paoli, P.; Manao, G.; Camici, G.; Laggner, C.; Langer, T. Structure-based optimization of benzoic acids as inhibitors of protein tyrosine phosphatase 1B and low molecular weight protein tyrosine phosphatase (2009), ChemMedChem, 4, 957-962.
[Fukuda 2010] Fukuda, S.; Ohta, T.; Sakata, S.; Morinaga, H.; Ito, M.; Nakagawa, Y.; Tanaka, M.; Matsushita, M. Pharmacological profiles of a novel protein tyrosine phosphatase 1B inhibitor, JTT-551 (2010), Diabetes Obes. Metab., 12, 299-306.
[Brandao 2010] Brandao, T.A.; Hengge, A.C.; Johnson, S.J. Insights into the reaction of protein tyrosine phosphatase 1B. Crystal structures for transition-state analogs of both catalytic steps (2010), J. Biol. Chem., 285, 15874-15883.
[Na 2009] Na, M.; Kim, B.Y.; Osada, H.; Ahn, J.S. Inhibition of protein tyrosine phosphatase 1B by lupeol and lupenone isolated from Sorbus commixta (2009), J. Enzyme Inhib. Med. Chem., 24, 1056-1059.
[Dao 2009] Dao, T.T.; Nguyen, P.H.; Thuong, P.T.; Kang, K.W.; Na, M.; Ndinteh, D.T.; Mbafor, J.T.; Oh, W.K. Pterocarpans with inhibitory effects on protein tyrosine phosphatase 1B from Erythrina lysistemon Hutch (2009), Phytochemistry, 70, 2053-2057.
[Liu 2011] Liu, Z.; Lee, W.; Kim, S.N.; Yoon, G.; Cheon, S.H. Design, synthesis, and evaluation of bromo-retrochalcone derivatives as protein tyrosine phosphatase 1B inhibitors (2011), Bioorg. Med. Chem. Lett., 21, 3755-3758.
[Meng 2013] Meng, F.G.; Zhang, Z.Y. Redox regulation of protein tyrosine phosphatase activity by hydroxyl radical (2013), Biochim. Biophys. Acta, 1834, 464-469.
[He 2012] He, H.B.; Gao, L.X.; Deng, Q.F.; Ma, W.P.; Tang, C.L.; Qiu, W.W.; Tang, J.; Li, J.Y.; Li, J.; Yang, F. Synthesis and biological evaluation of 4,4-dimethyl lithocholic acid derivatives as novel inhibitors of protein tyrosine phosphatase 1B (2012), Bioorg. Med. Chem. Lett., 22, 7237-7242.
[Wang 2014] Wang, Z.; Liu, Z.; Lee, W.; Kim, S.N.; Yoon, G.; Cheon, S.H. Design, synthesis and docking study of 5-(substituted benzylidene)thiazolidine-2,4-dione derivatives as inhibitors of protein tyrosine phosphatase 1B (2014), Bioorg. Med. Chem. Lett., 24, 3337-3340.
[Zhi 2014] Zhi, Y.; Gao, L.X.; Jin, Y.; Tang, C.L.; Li, J.Y.; Li, J.; Long, Y.Q. 4-Quinolone-3-carboxylic acids as cell-permeable inhibitors of protein tyrosine phosphatase 1B (2014), Bioorg. Med. Chem., 22, 3670-3683.
[Bellomo 2014] Bellomo, E.; Massarotti, A.; Hogstrand, C.; Maret, W. Zinc ions modulate protein tyrosine phosphatase 1B activity (2014), Metallomics, 6, 1229-1239.
[Uddin 2014] Uddin, M.N.; Sharma, G.; Yang, J.L.; Choi, H.S.; Lim, S.I.; Kang, K.W.; Oh, W.K. Oleanane triterpenes as protein tyrosine phosphatase 1B (PTP1B) inhibitors from Camellia japonica (2014), Phytochemistry, 103, 99-106.
[Bakke 2015] Bakke, J.; Haj, F.G. Protein-tyrosine phosphatase 1B substrates and metabolic regulation (2015), Semin. Cell Dev. Biol., 37, 58-65.
[Bishop 2016] Bishop, A.C. A missense methionine mutation augments catalytic activity but reduces thermal stability in two protein tyrosine phosphatases (2016), Biochem. Biophys. Res. Commun., 481, 153-158 .
[Srinivasan 2016] Srinivasan, B.; Marks, H.; Mitra, S.; Smalley, D.M.; Skolnick, J. Catalytic and substrate promiscuity distinct multiple chemistries catalysed by the phosphatase domain of receptor protein tyrosine phosphatase (2016), Biochem. J., 473, 2165-2177 .
[Hjortness 2018] Hjortness, M.; Riccardi, L.; Hongdusit, A.; Ruppe, A.; Zhao, M.; Kim, E.; Zwart, P.; Sankaran, B.; Arthanari, H.; Sousa, M.; De Vivo, M.; Fox, J. Abietane-type diterpenoids inhibit protein tyrosine phosphatases by stabilizing an inactive enzyme conformation (2018), Biochemistry, 57, 5886-5896 .
[Zhang 2018] Zhang, L.; Ge, Y.; Song, H.M.; Wang, Q.M.; Zhou, C.H. Design, synthesis of novel azolyl flavonoids and their protein tyrosine Phosphatase-1B inhibitory activities (2018), Bioorg. Chem., 80, 195-203 .
[Korntner 2018] Korntner, S.; Pomorski, A.; Krezel, A.; Bishop, A.C. Optimized allosteric inhibition of engineered protein tyrosine phosphatases with an expanded palette of biarsenical small molecules (2018), Bioorg. Med. Chem., 26, 2610-2620 .
[Ge 2016] Ge, L.; Li, K.S.; Li, M.M.; Xiao, P.; Hou, X.B.; Chen, X.; Liu, H.D.; Lin, A.; Yu, X.; Ren, G.J.; Fang, H.; Sun, J.P. Identification of a benzo imidazole thiazole derivative as the specific irreversible inhibitor of protein tyrosine phosphatase (2016), Bioorg. Med. Chem. Lett., 26, 4795-4798 .
[Abdjul 2018] Abdjul, D.B.; Yamazaki, H.; Kanno, S.I.; Kirikoshi, R.; Tomizawa, A.; Takahashi, O.; Maarisit, W.; Losung, F.; Rotinsulu, H.; Wewengkang, D.S.; Sumilat, D.A.; Kapojos, M.M.; Namikoshi, M. Absolute structures of wedelolide derivatives and structure-activity relationships of protein tyrosine phosphatase 1B inhibitory ent-kaurene diterpenes from aerial parts of Wedelia spp. collected in Indonesia and Japan (2018), Chem. Pharm. Bull., 66, 682-687 .
[Li 2018] Li, H.; Yang, D.; Ning, S.; Xu, Y.; Yang, F.; Yin, R.; Feng, T.; Han, S.; Guo, L.; Zhang, P.; Qu, W.; Guo, R.; Song, C.; Xiao, P.; Zhou, C.; Xu, Z.; Sun, J.P.; Yu, X. Switching of the substrate specificity of protein tyrosine phosphatase N12 by cyclin-dependent kinase 2 phosphorylation orchestrating 2 oncogenic pathways (2018), FASEB J., 32, 73-82 .
[Hon 2017] Hon, J.; Hwang, M.S.; Charnetzki, M.A.; Rashed, I.J.; Brady, P.B.; Quillin, S.; Makinen, M.W. Kinetic characterization of the inhibition of protein tyrosine phosphatase-1B by vanadyl (VO2+) chelates (2017), J. Biol. Inorg. Chem., 22, 1267-1279 .
[Jiang 2015] Jiang, H.; Sui, Y.; Cui, Y.; Lin, P.; Li, W.; Xing, S.; Wang, D.; Hu, M.; Fu, X. Expression, purification, and characterization of human osteoclastic protein-tyrosine phosphatase catalytic domain in Escherichia coli (2015), Protein Expr. Purif., 107, 7-12 .
[Chen 2015] Chen, K.E.; Li, M.Y.; Chou, C.C.; Ho, M.R.; Chen, G.C.; Meng, T.C.; Wang, A.H. Substrate specificity and plasticity of FERM-containing protein tyrosine phosphatases (2015), Structure, 23, 653-664 .